carnitine metabolism

Functional roles, each with the reactions it catalyses.

Carnitinyl-CoA dehydratase (EC 4.2.1.-)
  Carnitinyl-CoA <=> H2O + crotonobetainyl-CoA (rxn08258)

Class: Fatty Acids, Lipids, and Isoprenoids > Fatty acids